MNXR100776: D-myo-Inositol-3,4-bisphosphate 4-phosphohydrolase, nucleus

Reaction: 1D-myo-inositol 3,4-bisphosphate (MNXM1102961) + H2O (WATER) = 1D-myo-inositol 3-phosphate (MNXM1364686) + phosphate (MNXM9)
Mass and charge balanced.
Compounds:
- 1D-myo-inositol 3,4-bisphosphate (MNXM1102961; chebi:83241), C6H10O12P2, charge -4, SMILES O=P([O-])([O-])O[C@H]1[C@H](O)[C@@H](O)[C@H](O)[C@H](O)[C@@H]1OP(=O)([O-])[O-]
- H2O (WATER; mnx:WATER), H2O, charge 0, SMILES [H]O[H]
- 1D-myo-inositol 3-phosphate (MNXM1364686; chebi:58401), C6H11O9P, charge -2, SMILES O=P([O-])([O-])O[C@@H]1[C@@H](O)[C@H](O)[C@@H](O)[C@H](O)[C@@H]1O
- phosphate (MNXM9; chebi:43474), HO4P, charge -2, SMILES [H]OP(=O)([O-])[O-]
EC numbers: 3.1.3.66 (phosphatidylinositol-3,4-bisphosphate 4-phosphatase)

The same reaction in each source database:
- BiGG IBPHn (D-myo-Inositol-3,4-bisphosphate 4-phosphohydrolase, nucleus): Phosphate + 1D-myo-Inositol 3-phosphate = H2O H2O + 1D-myo-Inositol 3,4-bisphosphate
- BiGG MI34PP (D-myo-Inositol-3,4-bisphosphate 4-phosphohydrolase): Phosphate + 1D-myo-Inositol 3-phosphate = H2O H2O + 1D-myo-Inositol 3,4-bisphosphate
- KEGG R04372 (D-myo-inositol-3,4-bisphosphate 4-phosphohydrolase): D-myo-Inositol 3,4-bisphosphate + H2O <=> 1D-myo-Inositol 3-phosphate + Orthophosphate
- MetaCyc RXN-10960: D-myo-inositol (3,4)-bisphosphate + H2O => 1D-myo-inositol 3-monophosphate + phosphate
- Rhea 43388: 1D-myo-inositol 3,4-bisphosphate + H2O = 1D-myo-inositol 3-phosphate + phosphate
- ModelSEED rxn03035 (D-myo-Inositol-3,4-bisphosphate 4-phosphohydrolase; R04372): H2O + Inositol 3,4-bisphosphate = Phosphate + Inositol 3-phosphate
- ModelSEED rxn35254 (D-myo-Inositol-3,4-bisphosphate 4-phosphohydrolase, nucleus; D-myo-Inositol-3,4-bisphosphate 4-phosphohydrolase; R_IBPHn): H2O + Inositol 3,4-bisphosphate = Phosphate + Inositol 3-phosphate
- VMH MI34PP: Water + 1D-myo-Inositol 3,4-bisphosphate => hydrogenphosphate + 1D-myo-inositol 3-phosphate(2-)
